A drug

Properties:
  Formula: C29H34NO2. Br
  Exact mass: 507.1773
  Mol weight: 508.49

Efficacy:
  Bronchodilator, Muscarinic acetylcholine receptor antagonist

Diseases:
  Chronic obstructive pulmonary disease

Pathways of the targets:
  Calcium signaling pathway (hsa04020)
  Neuroactive ligand-receptor interaction (hsa04080)
  Cholinergic synapse (hsa04725)

Metabolism:
  Enzyme: CYP2D6

Class:
  Neuropsychiatric agent
  DG01491  Muscarinic cholinergic receptor antagonist
  Metabolizing enzyme substrate
  DG01644  CYP2D6 substrate

The drug described above: Umeclidinium bromide (JAN/USAN)
KEGG drug D10181
Also called: Incruse ellipta (TN)

Classification:
  Anatomical Therapeutic Chemical (ATC) classification > R RESPIRATORY SYSTEM > R03 DRUGS FOR OBSTRUCTIVE AIRWAY DISEASES > R03B OTHER DRUGS FOR OBSTRUCTIVE AIRWAY DISEASES, INHALANTS > R03BB Anticholinergics > R03BB07 Umeclidinium bromide
  USP drug classification > Respiratory Tract/Pulmonary Agents > Bronchodilators, Anticholinergic > Umeclidinium
  Therapeutic category of drugs in Japan > 2  Agents affecting individual organs > 22  Respiratory organ agents > 225  Bronchodilators > 2259  Others
  Drug groups > Neuropsychiatric agent > DG01491  Muscarinic cholinergic receptor antagonist > DG01253  Umeclidinium
  Drug groups > Metabolizing enzyme substrate > DG01644  CYP2D6 substrate > DG01253  Umeclidinium
  Target-based classification of drugs > G Protein-coupled receptors > Rhodopsin family > Acetylcholine (muscarinic) > CHRM
  New drug approvals in Europe [br08329.html] > European public assessment reports (EPAR) authorised medicine
  New drug approvals in Japan [br08318.html] > Drugs with new active ingredients
  Drug metabolizing enzymes and transporters [br08309.html] > Drug metabolizing enzymes

Comment:
  Quaternary ammonium compound
  Therapeutic category: 2259
  ATC code: R03BB07
  Chemical structure group: DG01253
  Product (DG01253): D10181<JP/US>
  Product (mixture): D10533<JP/US> D11035<JP/US>

Cross-references:
  CAS: 869113-09-7
  PubChem: 135626899
  LigandBox: D10181
